forsythoside B
Mus musculus, Comparative Toxicogenomics Database, MeSH C552409

Forsythoside B results in decreased expression of protein:
- Casp1, Gsdmd, Il1b, Nlrp3 (PMID 38471628)

Forsythoside B results in decreased phosphorylation of protein:
- Rela (PMID 38471628)

Forsythoside B results in increased expression of protein:
- Sirt1 (PMID 38471628)

Interactions in context:
- 6-chloro-2,3,4,9-tetrahydro-1H-carbazole-1-carboxamide inhibits the reaction [forsythoside B results in decreased expression of CASP1 protein] (PMID 38471628)
- 6-chloro-2,3,4,9-tetrahydro-1H-carbazole-1-carboxamide inhibits the reaction [forsythoside B results in decreased expression of GSDMD protein] (PMID 38471628)
- 6-chloro-2,3,4,9-tetrahydro-1H-carbazole-1-carboxamide inhibits the reaction [forsythoside B results in decreased expression of IL1B protein] (PMID 38471628)
- 6-chloro-2,3,4,9-tetrahydro-1H-carbazole-1-carboxamide inhibits the reaction [forsythoside B results in decreased expression of NLRP3 protein] (PMID 38471628)
- 6-chloro-2,3,4,9-tetrahydro-1H-carbazole-1-carboxamide inhibits the reaction [forsythoside B results in decreased phosphorylation of RELA protein] (PMID 38471628)
- 6-chloro-2,3,4,9-tetrahydro-1H-carbazole-1-carboxamide inhibits the reaction [forsythoside B results in increased expression of SIRT1 protein] (PMID 38471628)

Effects on cell and tissue processes:
- 6-chloro-2,3,4,9-tetrahydro-1H-carbazole-1-carboxamide inhibits the reaction [forsythoside B results in decreased apoptotic process], in Myocardium (PMID 38471628)
- forsythoside B results in decreased apoptotic process, in Myocardium (PMID 38471628)
- 6-chloro-2,3,4,9-tetrahydro-1H-carbazole-1-carboxamide inhibits the reaction [forsythoside B results in decreased lactate dehydrogenase activity], in Myocardium (PMID 38471628)
- forsythoside B results in decreased lactate dehydrogenase activity, in Myocardium (PMID 38471628)
- 6-chloro-2,3,4,9-tetrahydro-1H-carbazole-1-carboxamide inhibits the reaction [forsythoside B results in decreased pyroptosis], in Myocardium (PMID 38471628)
- forsythoside B results in decreased pyroptosis, in Myocardium (PMID 38471628)
